GlycolysisGluconeogenesis in Saccharomyces cerevisiae S288C
Subsystem of iMM904, a genome-scale metabolic model of Saccharomyces cerevisiae S288C. It holds 22 reactions and 29 genes.

- D-Glycerate 2-phosphate ⇌ H2O + Phosphoenolpyruvate in the cytosol. Enolase (EC 4.2.1.11), encoded by ERR2 or ENO1 or ENO2 or ERR1 or ERR3.
- ADP + H+ + Phosphoenolpyruvate → ATP + Pyruvate in the cytosol. Pyruvate kinase (EC 2.7.1.40), encoded by CDC19 or PYK2.
- ATP + D-Glucose → ADP + Beta D glucose 6 phosphate + H+ in the cytosol. Glucokinase (EC 2.7.1.2), encoded by GLK1.
- D-Glucose 6-phosphate ⇌ Beta D glucose 6 phosphate in the cytosol. Glucose 6 phosphate isomerase (EC 5.3.1.9, 5.1.3.15), encoded by PGI1.
- Beta D glucose 6 phosphate ⇌ D-Fructose 6-phosphate in the cytosol. Glucose 6 phosphate isomerase (EC 5.3.1.9), encoded by PGI1.
- ATP + D-Fructose 6-phosphate → ADP + D-Fructose 1,6-bisphosphate + H+ in the cytosol. Phosphofructokinase (EC 2.7.1.11), encoded by PFK1 and PFK2.
- D-Fructose 1,6-bisphosphate ⇌ Dihydroxyacetone phosphate + Glyceraldehyde 3-phosphate in the cytosol. Fructose-bisphosphate aldolase (EC 4.1.2.13), encoded by FBA1.
- D-Fructose 1-phosphate ⇌ Dihydroxyacetone phosphate + D-Glyceraldehyde in the cytosol. D Fructose 1 phosphate D glyceraldehyde 3 phosphate lyase (EC 4.1.2.13), encoded by FBA1.
- Sedoheptulose 1,7-bisphosphate ⇌ Dihydroxyacetone phosphate + D-Erythrose 4-phosphate in the cytosol. Sedoheptulose 1,7-bisphosphate D-glyceraldehyde-3-phosphate-lyase (EC 4.1.2.13), encoded by FBA1.
- Dihydroxyacetone phosphate ⇌ Glyceraldehyde 3-phosphate in the cytosol. Triose-phosphate isomerase (EC 5.3.1.1), encoded by TPI1.
- Glyceraldehyde 3-phosphate + Nicotinamide adenine dinucleotide + Phosphate ⇌ 3-Phospho-D-glyceroyl phosphate + H+ + Nicotinamide adenine dinucleotide - reduced in the cytosol. Glyceraldehyde-3-phosphate dehydrogenase (EC 1.2.1.12, 1.2.1.59), encoded by TDH1 or TDH2 or TDH3.
- 3-Phospho-D-glyceroyl phosphate ⇌ 2 3 Disphospho D glycerate + H+ in the cytosol. Diphosphoglyceromutase (EC 5.4.2.4), encoded by GPM1.
- 3-Phospho-D-glycerate + ATP ⇌ 3-Phospho-D-glyceroyl phosphate + ADP in the cytosol. Phosphoglycerate kinase (EC 2.7.2.3), encoded by PGK1.
- D-Glucose 6-phosphate ⇌ D-Fructose 6-phosphate in the cytosol. Glucose-6-phosphate isomerase (EC 5.3.1.9), encoded by PGI1.
- ATP + D-Glucose → ADP + D-Glucose 6-phosphate + H+ in the cytosol. Hexokinase (D-glucose:ATP) (EC 2.7.1.1, 2.7.1.2), encoded by HXK1 or HXK2 or GLK1.
- ATP + D-Mannose → ADP + H+ + D-Mannose 6-phosphate in the cytosol. Hexokinase (D-mannose:ATP) (EC 2.7.1.1, 2.7.1.7), encoded by HXK1 or HXK2.
- ATP + D-Fructose → ADP + D-Fructose 6-phosphate + H+ in the cytosol. Hexokinase (D-fructose:ATP) (EC 2.7.1.1, 2.7.1.4), encoded by HXK1 or HXK2.
- ATP + D-Tagatose 6-phosphate → ADP + H+ + D-Tagatose 1,6-biphosphate in the cytosol. Phosphofructokinase (EC 2.7.1.11, 2.7.1.144, 2.7.1.56), encoded by PFK1 and PFK2.
- ATP + Sedoheptulose 7-phosphate → ADP + H+ + Sedoheptulose 1,7-bisphosphate in the cytosol. Phosphofructokinase (s7p) (EC 2.7.1.11), encoded by PFK1 and PFK2.
- D-Glycerate 2-phosphate ⇌ 3-Phospho-D-glycerate in the cytosol. Phosphoglycerate mutase (EC 5.4.2.1, 5.4.2.11, 5.4.2.12), encoded by GPM1 or GPM2 or GPM3.
- Dihydrolipoamide + Nicotinamide adenine dinucleotide → H+ + Lipoamide + Nicotinamide adenine dinucleotide - reduced in the mitochondria. Glycine cleavage complex  lipoamide   mitochondrial (EC 1.8.1.4), encoded by KGD1 and KGD2 and LPD1.
- Coenzyme A + Nicotinamide adenine dinucleotide + Pyruvate → Acetyl-CoA + CO2 + Nicotinamide adenine dinucleotide - reduced in the mitochondria. Pyruvate dehydrogenase (EC 1.8.1.4, 1.2.1.51, 1.2.4.1, 2.3.1.12), encoded by (PDB1 and PDA1) and LAT1 and LPD1 and PDX1.